Organism: Aliivibrio fischeri (strain MJ11) (Vibrio fischeri)

Sub-pathway: S-adenosyl-L-methionine from L-methionine
Step 1 of 1: S-adenosylmethionine synthase, gene metK (VFMJ11_0439), UniProt B5F9T2, EC 2.5.1.6
  L-methionine + ATP + H2O = S-adenosyl-L-methionine + phosphate + diphosphate [RHEA:21080]
  Cofactors: Mg(2+), K(+)
  Location: Cytoplasm
  Evidence for the pathway: by sequence model

Pathway: S-adenosyl-L-methionine biosynthesis (amino-acid biosynthesis) in Aliivibrio fischeri (strain MJ11) (Vibrio fischeri).
